Similarities between the Cry toxin mode of action in Lepidoptera and Coleoptera
A Novel Tenebrio molitor Cadherin Is a Functional Receptor for Bacillus thuringiensis Cry3Aa Toxin. Jeff Fabrick, et al. J Biol Chem. 2009 Jul 3;284(27):18401-18410. PMC2709378, F5

Similarities between the Cry toxin mode of action in Lepidoptera and Coleoptera. Cadherins are key receptors for Cry toxins in both orders. In Lepidoptera, Cry1A toxins are protease-activated (a) and bind to cadherin receptors on the apical surface of the midgut membrane (b). Cell death results from either the activation of an intracellular signaling pathway or through the formation of toxin oligomers (c) that bind to N-aminopeptidase (APN) and/or alkaline phosphatase (ALP) (d) to insert in the membrane and form pores that result in cytotoxicity due to osmotic imbalance (e). In Coleoptera, Cry3 protoxin interacts with a gut-specific ADAM metalloproteinase. Toxin or protoxin binding to cadherin results in toxin oligomerization and eventually cell death. Further research is necessary to characterize post-binding steps in the coleopteran model.

Automatic matches of the figure's words to Homo sapiens gene names (unchecked): CDH9, CDH10, CDH20, CDH11, CDH12, CDH8, CDH17, CDH6, CDH13, CDH24, CDH19, CDH18, CDH5, CDH7, CDH16, CDH22, CDH15, CDH3, CDH4, CDH2, CDH1
